Methanesulfonic Acid: biotransformation pathway (enviPath, EAWAG-BBD)

Dimethyl sulfide (DMS) is the principal biogenic organic sulfur compound entering the atmosphere, where it undergoes light and chemical oxidation. Methanesulfonic acid (MSA), a strong acid that does not undergo photochemical oxidation, is produced by this oxidation and deposited on the earth`s surface, where it can be biodegraded as shown below ([http://www.ncbi.nlm.nih.gov/pubmed/8932698|Higgins et al., 1996]).